Compound: Dephospho-CoA
KEGG compound C00882
Also called: Dephosphocoenzyme A; 3'-Dephospho-CoA

[Properties]
  Formula: C21H35N7O13P2S
  Exact mass: 687.1489
  Mol weight: 687.56

[Reactions]
  ATP + Dephospho-CoA <=> ADP + CoA (R00130, EC 2.7.1.24)
  ATP + Pantetheine 4'-phosphate <=> Diphosphate + Dephospho-CoA (R03035, EC 2.7.7.3)
  Dephospho-CoA + H2O <=> Pantetheine 4'-phosphate + AMP (R03036, EC 3.6.1.9)
  ATP + Dephospho-CoA <=> 2'-(5-Triphosphoribosyl)-3'-dephospho-CoA + Adenine (R09675, EC 2.4.2.52)
  GTP + Dephospho-CoA <=> GDP + CoA (R12608, EC 2.7.1.237, 2.7.1.-)

[Pathways]
  Pantothenate and CoA biosynthesis (map00770)
  Metabolic pathways (map01100)
  Biosynthesis of cofactors (map01240)

[Modules]
  Coenzyme A biosynthesis, pantothenate => CoA (M00120)
  Coenzyme A biosynthesis, archaea, 2-oxoisovalerate => 4-phosphopantoate => CoA (M00914)

[Classification]
  Lipids > FA  Fatty acyls > FA07 Fatty esters > FA0705 Fatty acyl CoAs

[Cross-references]
  CAS: 3633-59-8
  PubChem: 4138
  ChEBI: 15468
  LIPIDMAPS: LMFA07050315
  KNApSAcK: C00007257
  PDB-CCD: COD[PDBj]
